Pathway figure: Drug targeting on skin cancer stem cell niche
Paper: Double-sided niche regulation in skin stem cell and cancer: mechanisms and clinical applications. Trang Thao Quoc Pham, et al. Mol Cancer. 2025;24(NA). PMC12093937, F4
Candidate Homo sapiens genes, from OCR of the figure and alias matching: SHH, SMO, GLI2, GLI1, APC, CTNNB1, MITF, PAX3, STAT3, MTOR, SRC

Caption: Drug targeting on skin cancer stem cell niche. The figure depicts the principal signaling pathways involved in the regulation of the skin cancer stem cell niche, alongside an overview of FDA-approved drugs and those currently undergoing clinical trials for the treatment of skin cancer. These therapeutic agents encompass: A inhibitors targeting SMO and GLI expression within the Shh signaling pathway; B suppressors of porcupine and promoters of β-catenin degradation complex activity within the Wnt/β-catenin signaling cascade; C inhibitors targeting YAP/TAZ signaling activity; D γ-secretase inhibitors targeting Notch signaling; and E inhibitors blocking integrin-related signaling pathways, such as FAK/Src, PI3K/AKT/mTOR and JAK/STAT3 signaling pathways, and those targeting integrins, which are typically absent in the skin stem cell niche. FDA, Food and Drug Administration; SMO, Smoothened; PTCH, Patched; Gli, Glioma-associated oncogene homolog; NICD, Notch intracellular domain; TCF/LEF, T-cell factor/lymphoid enhancer-binding factor; HIF, hypoxia-inducible factor; YAP/TAZ, Yes-associated protein/Transcriptional coactivator with PDZ-binding motif; TEAD, TEA domain transcription factor; ECM, Extracellular matrix; FAK, Focal adhesion kinase; PI3K/AKT/mTOR, Phosphoinositide 3-kinase/AKT/Mammalian target of rapamycin; JAK/STAT3, Signal transducer and activator of transcription 3; NF-κB, Nuclear factor-kappa B; PAX3, Paired Box 3; MITF, Microphthalmia-Associated Transcription Factor. Some figure components were created in BioRender. Pham, Q. (2025) https://BioRender.com/z83f047
